CD4 T cell signaling (SBML model, repository sybila/biodivine-boolean-models) (part 2 of 3)

Publication: PMID 25538703

Caveolin-1 (CAV1) is a vital scaffold protein heterogeneously expressed in both healthy and malignant tissue. We focus on the role of CAV1 when overexpressed in T-cell leukemia. Previously, we have shown that CAV1 is involved in cell-to-cell communication, cellular proliferation, and immune synapse formation; however, the molecular mechanisms have not been elucidated. We hypothesize that the role of CAV1 in immune synapse formation contributes to immune regulation during leukemic progression, thereby warranting studies of the role of CAV1 in CD4(+) T-cells in relation to antigen-presenting cells. To address this need, we developed a computational model of a CD4(+) immune effector T-cell to mimic cellular dynamics and molecular signaling under healthy and immunocompromised conditions (i.e., leukemic conditions). Using the Cell Collective computational modeling software, the CD4(+) T-cell model was constructed and simulated under CAV1 (+/+), CAV1 (+/-), and CAV1 (-/-) conditions to produce a hypothetical immune response. This model allowed us to predict and examine the heterogeneous effects and mechanisms of CAV1 in silico. Experimental results indicate a signature of molecules involved in cellular proliferation, cell survival, and cytoskeletal rearrangement that were highly affected by CAV1 knock out. With this comprehensive model of a CD4(+) T-cell, we then validated in vivo protein expression levels. Based on this study, we modeled a CD4(+) T-cell, manipulated gene expression in immunocompromised versus competent settings, validated these manipulations in an in vivo murine model, and corroborated acute T-cell leukemia gene expression profiles in human beings. Moreover, we can model an immunocompetent versus an immunocompromised microenvironment to better understand how signaling is regulated in patients with leukemia.

- IL27R: symbol S_101; in cytosol; initial 0; levels 0-1. Interleukin 27 Receptor Represents Interleukin 27 receptor alpha and glycoprotein 130. Uniprot ID: P40189, Q8NEV9
- IL17: symbol S_102; in cytosol; initial 0; levels 0-1. Interleukin 17 Uniprot ID: Q16552
- Profilin: symbol S_103; in cytosol; initial 0; levels 0-1. ProfilinP07737
- ROCK: symbol S_104; in cytosol; initial 0; levels 0-1. Rho-associated, coiled-coil containing protein kinase 1 Q13464
- FYN: symbol S_105; in cytosol; initial 0; levels 0-1. FYN Oncogene Related To SRC, FGR, Uniprot ID: P06241
- Nck: symbol S_107; in cytosol; initial 0; levels 0-1. NCK adaptor protein 1 Uniprot ID: P16333
- GAB2: symbol S_108; in cytosol; initial 0; levels 0-1. GRB2-associated binding protein-2 Uniprot ID: Q9UQC2
- MKK7: symbol S_109; in cytosol; initial 0; levels 0-1. mitogen-activated protein kinase kinase 7 O14733
- IFNGR: symbol S_110; in cytosol; initial 0; levels 0-1. Interferon gamma receptor Uniprot ID: P15260, P38484
- HLX: symbol S_111; in cytosol; initial 0; levels 0-1. H2.0-like homeobox protein Uniprot ID: Q14774
- PKC: symbol S_112; in cytosol; initial 0; levels 0-1. Protein Kinase C Q05513 P17252 P05771
- PKA: symbol S_113; in cytosol; initial 0; levels 0-1. protein kinase, cAMP-dependent, catalytic, alpha P17612
- STAT6: symbol S_114; in cytosol; initial 0; levels 0-1. signal transducer and activator of transcription 6 P42226
- IL15R: symbol S_115; in cytosol; initial 0; levels 0-1. Interleukin 15 receptor Uniprot ID: Q13261
- IRF1: symbol S_116; in cytosol; initial 0; levels 0-1. Interferon regulatory factor 1 Uniprot ID: P10914
- TAK1: symbol S_117; in cytosol; initial 0; levels 0-1. mitogen-activated protein kinase kinase kinase 7 O43318
- PLCg: symbol S_118; in cytosol; initial 0; levels 0-1. phospholipase C, gamma 1 P19174
- FAK_Tyr397: symbol S_119; in cytosol; initial 0; levels 0-1. Focal adhesion kinase 1 Uniprot ID: Q05397
- Ca2+: symbol S_122; in cytosol; initial 0; levels 0-1. Calcium Ion
- IL18R1: symbol S_123; in cytosol; initial 0; levels 0-1. Interleukin 18 Receptor 1 Uniprot ID: Q13478
- Cas: symbol S_124; in cytosol; initial 0; levels 0-1. Crk-associated substrate P56945
- Paxillin: symbol S_125; in cytosol; initial 0; levels 0-1. PaxillinP49023
- PI3K: symbol S_126; in cytosol; initial 0; levels 0-1. Phosphoinositide 3-kinase Q99570
- CD26: symbol S_127; in cytosol; initial 0; levels 0-1. dipeptidyl peptidase 4 Uniprot ID: P27487
- GSK-3b: symbol S_128; in cytosol; initial 0; levels 0-1. Glycogen synthase kinase 3 beta Uniprot ID: P49841
- ERM: symbol S_129; in cytosol; initial 0; levels 0-1. ETS translocation variant 5 Uniprot ID: P41161
- IKB: symbol S_130; in cytosol; initial 0; levels 0-1. NF-kabba-B inhibitor alpha, beta Uniprot ID: P25963, Q15653
- GalphaS_R: symbol S_131; in cytosol; initial 0; levels 0-1
- SHP2: symbol S_133; in cytosol; initial 0; levels 0-1. signaling threshold regulating transmembrane adaptor Q9Y3P8
- RUNX3: symbol S_134; in cytosol; initial 0; levels 0-1. Runt related transcription factor 3 Uniprot ID: Q13761
- IRSp53: symbol S_135; in cytosol; initial 0; levels 0-1. BAI1-associated protein 2 Q9UQB8
- IL12RB2: symbol S_137; in cytosol; initial 0; levels 0-1. Interleukin 12 receptor beta chain 2 Uniprot ID: Q99665
- TCR: symbol S_138; in cytosol; initial 0; levels 0-1. T Cell Receptor A2NZL4 A2NZL7
- DAG: symbol S_140; in cytosol; initial 0; levels 0-1. Dystroglycan precursor Uniprot ID: Q14118
- CARMA1: symbol S_141; in cytosol; initial 0; levels 0-1. Caspase recruitment domain-containing protein 11 Uniprot ID: Q9BXL7
- RAF1: symbol S_142; in cytosol; initial 0; levels 0-1. v-raf-1 murine leukemia viral oncogene homolog 1 P04049
- JNK: symbol S_143; in cytosol; initial 0; levels 0-1. mitogen-activated protein kinase 8 interacting protein 3 Q9UPT6
- NFAT: symbol S_144; in cytosol; initial 0; levels 0-1. nuclear factor of activated T-cells calcineurin-dependent 1-4
- STAT3: symbol S_146; in cytosol; initial 0; levels 0-1. signal transducer and activator of transcription 3 P40763
- F_Actin: symbol S_147; in cytosol; initial 0; levels 0-1. Follicular Actin Uniprot ID: P63261
- ZAP-70: symbol S_149; in cytosol; initial 0; levels 0-1. Tyrosine Protein Kinase ZAP70 Uniprot ID: P43403
- GADD45G: symbol S_151; in cytosol; initial 0; levels 0-1. Growth arrest and DNA damage-inducible protein gamma Uniprot ID: O95257
- Cdc42: symbol S_152; in cytosol; initial 0; levels 0-1. Cell division control protein 42 homolog Uniprot ID: P60953
- WAVE-2: symbol S_153; in cytosol; initial 0; levels 0-1. Wiskott-Alrdich Syndrome protein family member 2 Uniprot ID: Q9Y6W5
- RASgrp: symbol S_154; in cytosol; initial 0; levels 0-1. RAS guanyl releasing protein 1 (calcium and DAG-regulated) O95267
- IL4R_HIGH: symbol S_157; in cytosol; initial 0; levels 0-1. Interleukin 4 Receptor Represents higher activity of Interleukin 4 receptor.
- FOXP3: symbol S_158; in cytosol; initial 0; levels 0-1. Forhead box protein p3 Uniprot ID: Q9BZS1
- IL4R: symbol S_159; in cytosol; initial 0; levels 0-1. Interleukin 4 Receptor Interleukin 4 receptor is represented by Interleukin 4 receptor alpha, Glycoprotein 130, and Interleukin 2 Receptor gamma chain. UNIPROT ID: P24394, P31785, P40189
- IL21: symbol S_160; in cytosol; initial 0; levels 0-1. Interleukin 21 Uniprot ID: Q9HBE4
- Dec2: symbol S_161; in cytosol; initial 0; levels 0-1. Class E basic helix-loop-helix protein 41 Uniprot ID: Q9C0J9
- IL21R: symbol S_162; in cytosol; initial 0; levels 0-1. Interleukin 21 Receptor Uniprot ID: Q9HBE5
- ICOS: symbol S_163; in cytosol; initial 0; levels 0-1. Inducible T cell costimulator Uniprot ID: Q9Y6W8
- NFKB: symbol S_164; in cytosol; initial 0; levels 0-1. Nuclear factor kappa beta Uniprot ID: P19838
- TGFBR: symbol S_165; in cytosol; initial 0; levels 0-1. Transforming Growth Factor Beta Receptor Uniprot ID: Q64729
- Gads: symbol S_166; in cytosol; initial 0; levels 0-1. Grb2-related adaptor protein 2 Uniprot ID: O75791
- C3G: symbol S_167; in cytosol; initial 0; levels 0-1. Rap guanine nucleotide exchange factor (GEF) 1 Q13905
- IL23: symbol S_168; in cytosol; initial 0; levels 0-1. Interleukin 23 Uniprot ID: Q5VWK5
- MEK3: symbol S_169; in cytosol; initial 0; levels 0-1. mitogen-activated protein kinase 3 P27361
- AKT: symbol S_170; in cytosol; initial 0; levels 0-1. RAC-alpha serine/threonine-protein kinase Uniprot ID: P31749
- ATF2: symbol S_171; in cytosol; initial 0; levels 0-1. Cyclic AMP-dependent transcription factor Uniprot ID: P15336
- JAK2: symbol S_172; in cytosol; initial 0; levels 0-1. Tyrosine protein kinase JAK2 Uniprot ID: O60674
- Src: symbol S_173; in cytosol; initial 0; levels 0-1. v-src avian sarcoma (Schmidt-Ruppin A-2) viral oncogene homolog P12931
- N_WASP: symbol S_174; in cytosol; initial 0; levels 0-1. Wiskott-Aldrich Syndrome Protein Uniprot ID: P42768
- GADD45B: symbol S_175; in cytosol; initial 0; levels 0-1. Growth arrest and DNA damage inducible protein beta Uniprot ID: O75293
- IL2: symbol S_176; in cytosol; initial 0; levels 0-1. Interleukin 2 Uniprot ID: P60568
- rac1: symbol S_178; in cytosol; initial 0; levels 0-1. ras-related C3 botulinum toxin substrate 1 (rho family, small GTP binding protein Rac1) P63000
- RhoA: symbol S_179; in cytosol; initial 0; levels 0-1. ras homolog family member A P61586
- IL22R: symbol S_180; in cytosol; initial 0; levels 0-1. Interleukin 22 Receptor Uniprot ID: Q8N6P7, Q969J5
- CD4: symbol S_181; in cytosol; initial 0; levels 0-1. T cell surface glycoprotein CD4 Uniprot ID: P01730
- ITAMS: symbol S_182; in cytosol; initial 0; levels 0-1. Signal transducing adaptor molecule (SH3 domain and ITAM motif) 1 Uniprot ID: H2Q1P5
- Vav: symbol S_183; in cytosol; initial 0; levels 0-1. Proto oncogene Vav Uniprot ID: P15498
- IL6R: symbol S_185; in cytosol; initial 0; levels 0-1. Interleukin 6 receptor Represents Interleukin 6 receptor alpha and glycoprotein 130. Uniprot ID: P08887,P40189
- JAK1: symbol S_186; in cytosol; initial 0; levels 0-1. Tyrosine-protein kinase JAK1 Uniprot ID: P23458
- SOCS1: symbol S_187; in cytosol; initial 0; levels 0-1. suppressor of cytokine signaling 1 O15524

Logical rules
- Sos: level 1 if S_62 = 1; otherwise 0
   inputs: Grb2 (activates)
   SOS is localized to the membrane by Grb2.
- Galpha_Q: level 1 if S_41 = 1; otherwise 0
   inputs: Galpha_QL (activates)
- IRAK1: level 1 if S_123 = 1; otherwise 0
   inputs: IL18R1 (activates)
   IL-18R1 physically interacts with IRAK1 and increases its activity
- Bintegrin: level 1 if S_138 = 1 or S_19 = 1; otherwise 0
   inputs: TCR (activates), ECM (activates)
   Integrins are activated by ligands in the extracelluar matrix. TCR induced integrin clustering independtly activates beta integrins.
- Calcineurin: level 1 if S_122 = 1; otherwise 0
   inputs: Ca2+ (activates)
   Ca2+ released in the cytosol from IP3 signaling disrupts the inhibitory effect of calmodulin which leads to the activation of Calcineurin. [1-4]
- IFNBR: level 1 if S_3 = 1; otherwise 0
   inputs: IFNB_e (activates)
   IFNBR is activated in the presence of IFNB[1-3]
- GATA3: level 1 if S_114 = 1 and not (S_48 = 1) or S_161 = 1; otherwise 0
   inputs: Dec2 (activates), STAT6 (activates), TBET (inhibits)
   GATA3 is the transcription factor most associated with a Th2 lineage. It is activated by STAT6, self maintained through Dec2 activation and inhibited by Tbet. [1-7]
- PDK1: level 1 if S_15 = 1; otherwise 0
   inputs: PIP3_345 (activates)
   PDK1 is activated by PIP3_345 by recruitment.
- proliferation: level 1 if S_94 = 1 or S_12 = 1; otherwise 0
   inputs: proliferation (activates), STAT5_HIGH (activates)
- ERK: level 1 if S_82 = 1; otherwise 0
   inputs: MEK1_2 (activates)
   Activated Mek1/2 phosphorylates and activates Erk. [1-4]
- PIP3_345: level 1 if S_126 = 1; otherwise 0
   inputs: PI3K (activates)
   PIP3_345 is a product generated by PI3K.
- MEK4: level 1 if S_37 = 1; otherwise 0
   inputs: MEKK4 (activates)
   MEKK4 activates MEK4 via phosphorylation.
- SMAD3: level 1 if S_165 = 1; otherwise 0
   inputs: TGFBR (activates)
   TGFBR activates SMAD3. [1-3]
- Cofilin: level 1 if not (S_88 = 1) or not (S_88 = 1); otherwise 0
   inputs: LIMK (inhibits)
   Cofilin is phosphorylated to it's inactive form by LIMK,
- Crk: level 1 if S_124 = 1 or S_125 = 1; otherwise 0
   inputs: Paxillin (activates), Cas (activates)
   Cas binds to Crk to form and active complex. Paxillin independently activates Crk via binding.
- IKKcomplex: level 1 if S_63 = 1 or S_97 = 1 or S_138 = 1; otherwise 0
   inputs: TCR (activates), NIK (activates), Bcl10_Carma1_MALTI (activates)
   The BCL10,Carma1,Malt1 complex links IKK to IKBa and NIK phosphorylates the IKK complex. [1-6]
- NOS2A: level 1 if S_68 = 1; otherwise 0
   inputs: CAV1_scaffold (activates)
   CAV1 activates NOS2A.
- IL9R: level 1 if S_84 = 1 or S_32 = 1; otherwise 0
   inputs: JAK3 (activates), IL9_e (activates)
   IL9_e stimulates the IL9R and JAK3 phosphorylates IL9R to activate [1-3]
- IL10: level 1 if S_144 = 1 and (S_146 = 1 or S_10 = 1) and S_12 = 1; otherwise 0
   inputs: NFAT (activates), STAT3 (activates), proliferation (activates), GATA3 (activates)
   IL10 is activated by STAT3 or GATA3 in cooperation with NFAT and proliferation.
- IP3: level 1 if S_118 = 1; otherwise 0
   inputs: PLCg (activates)
   PLCg is responsible for the production of the second messenger IP3[1-3]
- adenyl_cyclase: level 1 if S_131 = 1; otherwise 0
   inputs: Galpha_iR (inhibits), GalphaS_R (activates)
   Adenyl cyclase is activated by GalphaS_r and inhibited by GalphaI_r
- SLP-76: level 1 if S_149 = 1 or S_166 = 1; otherwise 0
   inputs: ZAP-70 (activates), Gads (activates)
   SLP-76 is activated by Gads (via binding) or by ZAP-70 (via phosphorylation).
- Galpha12_13R: level 1 if S_52 = 1; otherwise 0
   inputs: alpha_13L (activates)
   G alpha 12/13 ligand activates the 12/13 GPCR receptor.
- JAK3: level 1 if S_69 = 1; otherwise 0
   inputs: IL2R (activates)
   IL2R activates JAK3.
- TGFB: level 1 if S_158 = 1 and S_144 = 1 and S_12 = 1; otherwise 0
   inputs: FOXP3 (activates), NFAT (activates), proliferation (activates)
   TGFB is believed to be important to block the activation of lymphocytes and phagocytes.
- BRAF: level 1 if S_76 = 1; otherwise 0
   inputs: Rap1 (activates)
   RAP1 activates BRAF through binding. [1-3]
- was: level 1 if S_173 = 1; otherwise 0
   inputs: Src (activates)
   Src activates was via binding.
- Lck: level 1 if S_32 = 1 and S_30 = 1 or S_181 = 1 or S_54 = 1; otherwise 0
   inputs: JAK3 (activates), CD28 (activates), CD4 (activates), IL2RB (activates)
   Upon peptide binding, Lck associates with cytoplasmic domains of co-receptors (CD4 & CD28) that associate with TCR, becoming active. JAK3 phosphorylates Lck if Lck is bound to the activated IL2RB receptor.
- MEKK4: level 1 if S_175 = 1 and S_151 = 1; otherwise 0
   inputs: GADD45B (activates), GADD45G (activates)
   Activation of MEKK4 by GADD45B is dependent on GADD45G.
- IL12RB1: level 1 if S_116 = 1 or S_184 = 1; otherwise 0
   inputs: IL12_e (activates), IRF1 (activates)
   IL12RB1 binds to IL12_e and is put into a higher level by IRF1 for Interleukin 12 signaling. [1-6]
- TRAF6: level 1 if S_6 = 1; otherwise 0
   inputs: IRAK1 (activates)
   IRAK1 activates TRAF6 via binding and translocation.
- IL4RA_HIGH: level 1 if S_94 = 1; otherwise 0
   inputs: STAT5_HIGH (activates)
   A higher level of activity from STAT5 is needed to sufficiently activate IL4RA_high. [1,2]
- RORGT: level 1 if S_165 = 1 and S_146 = 1 or S_42 = 1 and (S_165 = 1 or S_146 = 1); otherwise 0
   inputs: TGFBR (activates), STAT3 (activates), RORGT (activates)
   RORGT is thought to regulate itself after activation [2]. STAT3 and TGFBR cooperate to activate RORGT [1-4]
- STAT5: level 1 if S_159 = 1 or S_66 = 1 or S_69 = 1 or S_186 = 1 or S_115 = 1 or S_36 = 1; otherwise 0
   inputs: Lck (activates), IL4R (activates), SYK (activates), JAK1 (activates), IL2R (activates), IL15R (activates)
   IL15R, IL2R, IL4R, JAK1, LCK, and SYK all activate STAT5[1-5]
- IRF4: level 1 if S_10 = 1; otherwise 0
   inputs: GATA3 (activates)
   GATA3 activates IRF4.
- PLCb: level 1 if S_2 = 1; otherwise 0
   inputs: Galpha_Q (activates)
   Galpha Q activates PLC beta via binding.
- MEK6: level 1 if S_37 = 1; otherwise 0
   inputs: MEKK4 (activates)
   MEKK4 activates MEK6 via phosphorylation.
- TBET: level 1 if S_48 = 1 and not (S_10 = 1) or S_100 = 1 and not (S_10 = 1); otherwise 0
   inputs: STAT1 (activates), TBET (activates), GATA3 (inhibits)
   TBET is also known as T-box 21. It is the transcription factor responsible for CD4+ T helper 1 differentiation.[1][2][3] TBET is activated by STAT1 [3] [4], is self maintained [2] [3] [4], and inhibited by GATA3 [2] [3] [4].
- IL2R_HIGH: level 1 if S_176 = 1 and S_4 = 1 and S_30 = 1 and S_61 = 1 or S_148 = 1 and S_4 = 1 and S_30 = 1 and S_61 = 1; otherwise 0
   inputs: CGC (activates), IL2 (activates), IL2RB (activates), IL2RA (activates), IL2_e (activates)
   CGC and IL2RB are needed for normal affinity responses. This node indicates the high affinity response, so IL2RA is required as well. IL2 or IL2_e can be used to activate IL2R_high. [1-3]
- CD3: level 1 if S_138 = 1; otherwise 0
   inputs: TCR (activates)
   CD3 becomes activated upon TCR stimulation.
- IL10R: level 1 if S_25 = 1 and S_99 = 1 and S_145 = 1 or S_43 = 1 and S_99 = 1 and S_145 = 1; otherwise 0
   inputs: IL10 (activates), IL10_e (activates), IL10RB (activates), IL10RA (activates)
   The IL10 receptor requires subchains IL10 receptor alpha and IL10 receptor beta in order to bind Interleukin 10. [1]
- CD28: level 1 if S_139 = 1 or S_13 = 1; otherwise 0
   inputs: APC (activates), B7 (activates)
   CD28 provides co-stimulatory signals to the TCR which is required for activation of T helper cells. [1]
- P38: level 1 if S_47 = 1 or S_169 = 1; otherwise 0
   inputs: MEK3 (activates), MEK6 (activates)
   Dlgh1 activates mapk14 upon TCR stimulation.
- IFNG: level 1 if S_96 = 1 and S_87 = 1 and not (S_158 = 1 or S_146 = 1) or S_134 = 1 and S_144 = 1 and S_48 = 1 and S_12 = 1 and not (S_158 = 1 or S_146 = 1) or S_87 = 1 and S_144 = 1 and S_12 = 1 and not (S_158 = 1 or S_146 = 1) or S_111 = 1 and not (S_158 = 1 or S_146 = 1) or S_171 = 1 and not (S_158 = 1 or S_146 = 1); otherwise 0
   inputs: STAT4 (activates), FOXP3 (inhibits), HLX (activates), NFAT (activates), RUNX3 (activates), TBET (activates), ATF2 (activates), STAT3 (inhibits), proliferation (activates), AP1 (activates)